DENND3: pathway-derived functional interactions
Reactome functional interaction network. Organism: Homo sapiens.

- DENND3 acts on [catalysis] CHM, CHML, GDI1, GDI2, RAB12.
- DENND3 is acted on by [catalysis] ULK1.